Melatonin and Phytomelatonin: Chemistry, Biosynthesis, Metabolism, Distribution and Bioactivity in Plants and Animals—An Overview
Melatonin and Phytomelatonin: Chemistry, Biosynthesis, Metabolism, Distribution and Bioactivity in Plants and Animals—An Overview. Giuseppe Mannino, et al. Int J Mol Sci. 2021 Sep;22(18):9996. PMC8469784, F3

Biosynthetic pathway involved in the synthesis of tryptophan, the key compound for the formation of melatonin in plants. PEP: 2-phosphoenolpyruvate; DAHP: 3-deoxy-D-arabinoheptulosonate 7-phosphate; DHQ: 3-dehydroquinic acid; DHS: 3-dehydroshikimate; PEP: 2-phosphoenolpyruvate; EPSP: 5-enolpyruvylshikimate-3-phosphate; PRA: Phosporibosyl antranilate; PRAI: PRA isomerase; PRPP: phosphoribosylpyrophosphate; IGP: indole-3-glycerol phosphate; EC: enzyme commission number).
